Regulog: SO1393 - Shewanellaceae
Species: Shewanellaceae
Database: RegPrecise 3
Regulator family: TetR
Regulator type: Transcription factor
Regulation mode: repressor
Genomes: Shewanella sp MR-4 (2 genes); Shewanella sp MR-7 (2 genes); Shewanella sp ANA-3 (2 genes); Shewanella oneidensis MR-1 (2 genes); Shewanella loihica PV-4 (2 genes)
Most common sites: GGTAGACAACTCAGTCTACT, AGTAGACTGAGTTGTCTACC, GGTAGACAGACTGGTCTACC, GGTAGACCAGTCTGTCTACC, AGTAGACAGACTGGTCTACA, TGTAGACCAGTCTGTCTACT

Regulated gene orthologs, most conserved first:
- SO1392 (hypothetical HPP domain-containing protein): 5 of 5 genomes (Shewmr4_2802, Shewmr7_2885, Shewana3_2981, SO_1392, Shew_1680)
- SO1393 (Transcriptional regulator, TetR family): 5 of 5 genomes (Shewmr4_2801, Shewmr7_2884, Shewana3_2980, SO_1393, Shew_1679)
